RASAL3 (Homo sapiens): relations recorded in Comparative Toxicogenomics Database

RASAL3 is affected by 2-palmitoylglycerol [PMID 37199045]; aflatoxin B1 [PMID 30157460]; benzo[a]pyrene [PMID 27901495]; diuron [PMID 35967413]; ivermectin [PMID 32959892]; nickel atom [PMID 25583101]; ozone [PMID 35430440]; paracetamol [PMID 26690555].